# RPL7
Organism: Homo sapiens
Identifier: P18124
Protein name: Large ribosomal subunit protein uL30

Regulation collected from pathway and interaction resources:
- MAP3K1 (Mitogen-activated protein kinase kinase kinase 1) acts on RPL7 [PhosphoPoint, SPIKE; PMID 14743216, 17145710]
- MAP3K14 (Mitogen-activated protein kinase kinase kinase 14) acts on RPL7 [PhosphoPoint, SPIKE; PMID 14743216, 17145710]
- TBK1 (Serine/threonine-protein kinase TBK1) acts on RPL7 [PhosphoPoint, SPIKE; PMID 14743216, 17145710]
- Signalling regulators without a cited paper, each activates RPL7: EIF5B, EIF6 [Wang]
- E2F4 (Transcription factor E2F4) regulates transcription of RPL7 [HTRIdb; PMID 17531812]
- FOXP3 (Forkhead box protein P3) regulates transcription of RPL7 [HTRIdb; PMID 20554955]
- MYC (Myc proto-oncogene protein) induces transcription of RPL7 [TFactS; PMID 11085504]
- Binding partners, no direction known: PHC2 [HINT, HPRD, SPIKE; PMID 33961781, 16169070, 16713569]; RPL11 [HINT, Wang; PMID 33961781, 35271311]; RPL18 [HINT, Wang; PMID 23636399, 25901680, 25957688, 27665925, 29143818, 31080011, 31160784, 32268098, 32601485, 32669547, 32680882, 32687489, 33009412, 33479117, 35674491, 36259929, 36302773, 36909531, 37020024, 37410842, 37491604, 37992713, 38227611, 38383785, 38383789]; RPL18A [HINT, Wang; PMID 23636399, 25901680, 25957688, 27665925, 29143818, 31080011, 31160784, 32268098, 32601485, 32669547, 32680882, 32687489, 33009412, 33479117, 35674491, 36259929, 36302773, 36909531, 37020024, 37410842, 37491604, 37992713, 38227611, 38383785, 38383789]; RPL21 [HINT, Wang; PMID 23636399, 25901680, 25957688, 27665925, 29143818, 31080011, 31160784, 32268098, 32601485, 32669547, 32680882, 32687489, 33009412, 33479117, 35674491, 36259929, 36302773, 36909531, 37020024, 37410842, 37491604, 37992713, 38227611, 38383785, 38383789]; RPL29 [HINT, Wang; PMID 25901680, 29143818, 31080011, 31160784, 32268098, 32601485, 32669547, 32680882, 32687489, 33009412, 33479117, 35674491, 36259929, 36909531, 37020024, 37410842, 37491604, 37992713, 38227611, 38383785]; RPL4 [HINT, Wang; PMID 23636399, 25901680, 25957688, 27665925, 29143818, 31080011, 31160784, 32268098, 32601485, 32669547, 32680882, 32687489, 33009412, 33479117, 35271311, 35674491, 36259929, 36302773, 36909531, 37020024, 37410842, 37491604, 37992713, 38227611, 38383785, 38383789]; RPL6 [HINT, Wang; PMID 23636399, 25901680, 27665925, 29143818, 31080011, 32268098, 32601485, 32669547, 32680882, 32687489, 33009412, 37020024, 37410842, 37491604, 37992713, 38227611, 38383785]; ZNF7 [HPRD, Lit-BM-17; PMID 9268371]

Intercellular roles and location: intracellular
NetPath pathways: Thymic stromal lymphopoietin (TSLP)